Candidate Homo sapiens genes, from OCR of the figure and alias matching: ACSM3, MFAP1

Caption: Summarized connections among the amino acid pathway affected by Lactobacillus reuteri (LR)in healthy breastfed mice. Arrows indicate amino acid metabolites upregulated by LR in plasma. Three major circles affected by LR demonstrated as urea cycle, tricarboxylic acid (TCA) cycle, and methionine methylation cycle. Changed metabolites also related to polyamine pathway. SAM, S-adenosylmethionine; MTA, 5-methylthio-adenosine; SAH, S-adenosyl-homocysteine.
Paper: Lactobacillus reuteri DSM 17938 feeding of healthy newborn mice regulates immune responses while modulating gut microbiota and boosting beneficial metabolites. Yuying Liu, et al. Am J Physiol Gastrointest Liver Physiol. 2019 Dec 1;317(6):G824-G838. PMC6962498, F10
Pathway figure: Summarized connections among the amino acid pathway affected by Lactobacillus reuteri (LR)in healthy breastfed mice
